Reaction catalysed:
- isomaltose + H2O = beta-D-glucose + D-glucose
Rhea reactions: isomaltose + H2O = beta-D-glucose + D-glucose (RHEA:52752)

Swiss-Prot proteins (1 in 1 organisms):
- Kribbella flavida (strain DSM 17836 / JCM 10339 / NBRC 14399): Kfla_1896 (D2PPM8)

This is EC 3.2.1.205, isomaltose glucohydrolase.
Class: Hydrolases (EC 3.-.-.-) > Glycosylases (EC 3.2.-.-) > Glycosidases, i.e. enzymes hydrolyzing O- and S-glycosyl compounds (EC 3.2.1.-)
Comments:
- The enzyme catalyzes the hydrolysis of alpha-1,6-glucosidic linkages from the non-reducing end of its substrate.
- Unlike EC 3.2.1.10 the enzyme inverts the anomeric configuration of the released residue.
- The enzyme can also act on panose and maltotriose at a lower rate.
